2,2',4,4'-tetrabromodiphenyl ether
Larus argentatus, Comparative Toxicogenomics Database, MeSH C511295

2,2',4,4'-tetrabromodiphenyl ether analog binds to protein:
- TTR (PMID 19033396)

2,2',4,4'-tetrabromodiphenyl ether binds to protein:
- TTR (PMID 19033396)

Interactions in context:
- [2,2',4,4'-tetrabromodiphenyl ether analog binds to TTR protein] inhibits the reaction [Thyroxine binds to TTR protein] (PMID 19033396)
- [2,2',4,4'-tetrabromodiphenyl ether analog binds to TTR protein] inhibits the reaction [Triiodothyronine binds to TTR protein] (PMID 19033396)
- [2,2',4,4'-tetrabromodiphenyl ether binds to TTR protein] inhibits the reaction [Thyroxine binds to TTR protein] (PMID 19033396)
- [2,2',4,4'-tetrabromodiphenyl ether binds to TTR protein] inhibits the reaction [Triiodothyronine binds to TTR protein] (PMID 19033396)
